MNXR129710: licheninase

Reaction: beta-D-Glucan + H2O = Unknown
Not balanced or not checked.
Compounds:
- beta-D-Glucan (MNXM10798; sabiorkM:5137), C18H32O16, charge 0, SMILES OC[C@H]1O[C@@H](OC2[C@@H](CO)O[C@H](O)[C@H](O)[C@H]2O)[C@H](O)[C@@H](O)C1O[C@@H]1O[C@H](CO)[C@@H](O)[C@H](O)[C@H]1O
- H2O (WATER; mnx:WATER), H2O, charge 0, SMILES [H]O[H]
- Unknown (MNXM1104963; sabiorkM:7)
EC numbers: 3.2.1.73 (licheninase)

The same reaction in each source database:
- SABIO-RK 10430: H2O + beta-D-Glucan = Unknown
